Overexpressed lncRNA GATA6-AS1 Inhibits LNM and EMT via FZD4 through the Wnt/Beta-Catenin Signaling Pathway in GC
Overexpressed lncRNA GATA6-AS1 Inhibits LNM and EMT via FZD4 through the Wnt/β-Catenin Signaling Pathway in GC. Zheng-Tian Li, et al. Mol Ther Nucleic Acids. 2020 Mar 6;19:827-840. PMC6976905, F7

The Molecular Mechanism Involving the Role of GATA6-AS1 and FZD4 in GC Development via the Wnt/β-Catenin Signaling PathwayOverexpression of GATA6-AS1 downregulated the expression of FZD4 by recruiting EZH2 and H3K27me3 in the FZD4 promoter region to inactivate the Wnt/β-catenin signaling pathway, thus inhibiting proliferation, EMT, and lymphatic metastasis in GC.

Candidate Homo sapiens genes, from OCR of the figure and alias matching: FZD4, CTNNB1, GATA6-AS1, EZH2, CCND1
Candidate Mus musculus genes, from OCR of the figure and alias matching: Fzd4, Ctnnb1, Ezh2, Ccnd1, Myc
